Gene Variants Involved in Nonsense-Mediated mRNA Decay Suggest a Role in Autism Spectrum Disorder
Gene Variants Involved in Nonsense-Mediated mRNA Decay Suggest a Role in Autism Spectrum Disorder. Ana Rita Marques, et al. Biomedicines. 2022 Mar;10(3):665. PMC8945030, F1

Simplified representation of the NMD pathway in mammalian cells. (A) The Exon Junction Complex (EJC; composed by eIF4A3, RBM8A and MAGOH) is formed during splicing and deposited 20–24 nucleotides (nts) upstream of exon–exon junctions, remaining associated with the mRNA during its transport to the cytoplasm. (B) In the cytoplasm, the mRNA is translated by the ribosome. If the mRNA carries a premature translation termination codon (PTC), during the pioneer round of translation, i.e., while the mRNA is still bound to the cap binding complex CBP80/20, the ribosome stops at the PTC. If the PTC is located more than 50–54 nts upstream of the last exon–exon junction, the ribosome is not able to displace downstream EJCs. Instead, when the ribosome stops at the PTC, UPF1 can interact with eRF3a, inducing premature translation termination that triggers NMD. For that, the SURF complex is formed by UPF1, eRF1, eRF3a, the SMG1c kinase complex and DHX34 associated with RUVBL1 and RUVBL2. At this stage, both PYM1 and UPF3A can act as NMD repressors. (C) UPF2 and UPF3B, either diffused in the cytoplasm (in case of EJC-independent NMD) or bound to the EJC, interact with UPF1, favoring its phosphorylation by SMG1 and the formation of the DECID complex. (D) Phosphorylated UPF1 recruits SMG6, which cleaves the mRNA near the PTC, and the SMG5-SMG7 dimer, which recruits the decapping complex DPC2-DCP1a through PNRC2 and the deadenylation complex CCR4-NOT through CNOT8. SRSF1 and SMG5-SMG7 independently recruit PP2A, which dephosphorylates UPF1. NMD-targeted mRNAs are further degraded by 5′-to-3′ and 3′-to-5′ exonucleolytic activities of XRN1 and the exosome, respectively. (E) Model of the ER-NMD pathway. The NMD model was adapted from Nogueira et al., 2021 []. Legend: NMD, Nonsense-Mediated mRNA Decay; PTC, Premature Termination Codon; EJC, Exon Junction Complex; SURF, SMG1-UPF1-eRF1-eRF3 complex; DECID, Decay Inducing Complex; PP2A, Protein Phosphatase 2A; ER-NMD, NMD response at the Endoplasmic Reticulum; TC, Termination Codon.

Candidate Homo sapiens genes, from OCR of the figure and alias matching: XRN1, UPF1, SMG9, SMG8, SMG1, RNPS1, UPF2, SRSF1, FAS, DHX34, PNRC2, CASC3, RUVBL2, SMG7, UPF3A, PABPC1, NBAS
Candidate Mus musculus genes, from OCR of the figure and alias matching: Xrn1, Upf1, tp, Surf, Smg9, Smg8, Smg1, Rnps1, Upf2, Srsf1, Fas, Dhx34, Pnrc2, Casc3, Ruvbl2, Smg7, Upf3a, Pabpc1, Nbas
